Pathway figure: Diagram showing metabolic relationships between selected peroxisomal proteins and enzymes upregulated by drought or ABA
Paper: Conserved and differential transcriptional responses of peroxisome associated pathways to drought, dehydration and ABA. Heba T Ebeed, et al. J Exp Bot. 2018 Sep 14;69(20):4971-4985. PMC6137984, F2
Candidate Homo sapiens genes, from OCR of the figure and alias matching: PEX3, AAT1, GLYR1, PCK1, PCK2, APEX1, STS, PYCARD, CRAT, SLC7A1, TRPV6, CRYBG1, AURKB, SLC45A2, PHEX, PANX3, PAEP, PREP, PTPN22, DECR1, HCCS

Caption: Diagram showing metabolic relationships between selected peroxisomal proteins and enzymes upregulated by drought or ABA. Protein names are shown in black typeface and metabolites in green. 4CL1 and AAE17 activate (unknown) substrates for β-oxidation, which utilizes enzymes acylCoA oxidase (ACX)1 and multifunctional proteins MFP2 and/or AIM1. ECH1a is a poorly characterized member of the enoylCoA hydratase/isomerase family. ACX (and other peroxisomal enzymes) produce hydrogen peroxide that is broken down by catalase (CAT). Acetyl CoA produced can enter the glyoxylate pathway; malate synthase (MLS) and isocitrate lyase (ICL) are the unique enzymes of this pathway which produces malate that is exported as a substrate for gluconeogenesis. Phosphoenolpyruvate carboxykinase (PEPCK) is the first committed step of this pathway, leading to production of sucrose and/or compatible osmolytes. Succinate produced by the ICL reaction is exported to mitochondria for further metabolism. In Arabidopsis, citrate can be exported directly for respiration (not shown). On the right hand side of the diagram a simplified representation of the ascorbate glutathione cycle is shown. Asc; ascorbate; DHA dehydroascorbate; GSH reduced glutathione; GSSG; oxidized glutathione. DHAR dehydroascorbate reductase. GR1 glutathione reductase; ICDH NADP+ dependent isocitrate dehydrogenase. Ascorbate peroxidase (APX) and monodehydroascorbate reductase (MDAR) are membrane bound proteins that participate in removal of hydrogen peroxide and regeneration of ascorbate. PEX3 is involved in import of peroxisome membrane proteins (including the components of the import machinery for matrix proteins) and PEX11 is involved in peroxisome division.
